p75NTR recruits signalling complexes

Organism: Homo sapiens
Source: Reactome R-HSA-209543

Part of: p75NTR signals via NF-kB

NF-kB activation involves recruitment at the cell membrane of several proteins such as RIP2, MYD88, IRAK1, TRAF6, p62 and atypical PKC by the NGF:p75NTR complex.

Steps, following the curated links (steps without a link are placed after those that make their inputs):

1. p75NTR interacts with IRAK:MYD88
The serine/threonine kinase IRAK (interleukin-1 receptor-associated kinase) is necessary for NF-kB activation. Under basal conditions, IRAK is not bound to the p75 receptor, and stays inactive in the cytoplasm. It associates with p75NTR following neurotrophin binding. MYD88 functions as an adapter, by recruiting IRAK to the p75 receptor. Upon stimulation with NGF, a MYD88: IRAK1 complex quickly forms that is recruited to p75NTR.
Equation: mature NGF homodimer:p75NTR [plasma membrane] + IRAK1:MYD88 [cytosol] → NGF ligand:p75NTR:IRAK1:MYD88 [plasma membrane]
Where:
  mature NGF homodimer:p75NTR = complex of mature beta-NGF homodimer, NGFR
  mature beta-NGF homodimer = complex of 2 NGF
  IRAK1:MYD88 = complex of IRAK1, 2xMYD88
  2xMYD88 = complex of 2 MyD88
  NGF ligand:p75NTR:IRAK1:MYD88 = complex of mature NGF homodimer:p75NTR, IRAK1:MYD88
Follows, from another pathway: NGF homodimer binds to p75NTR (in NFG and proNGF binds to p75NTR)
Followed by: step 2

2. IRAK is activated
Upon recruitment to p75NTR, Interleukin-1 receptor-associated kinase (IRAK) is rapidly phosphorylated and activated by an unknown mechanism and protein.
Equation: NGF ligand:p75NTR:IRAK1:MYD88 [plasma membrane] + 2 ATP [cytosol] → 2 ADP [cytosol] + NGF ligand:p75NTR:p-IRAK1:MYD88 [plasma membrane]
Enzyme or catalyst: unknown kinase [plasma membrane], protein serine/threonine kinase activity (EC 2.7.11.-)
Where:
  NGF ligand:p75NTR:p-IRAK1:MYD88 = complex of mature NGF homodimer:p75NTR, p-S,T-IRAK1, 2xMYD88
  p-S,T-IRAK1: with O-phospho-L-serine, O-phospho-L-threonine
Followed by: step 3

3. IRAK interacts with TRAF6
Neurotrophin binding to p75NTR leads to recruitment of TRAF6. This protein is an E3 ubiquitin ligase, which, together with an E2 Ubiquitin conjugating enzyme, mediates the assembly of lysine 63-linked polyubiquitin chains and their attachment to a lysine of a substrate protein. Activation of IRAK1 promotes recruitment of TRAF6. TRAF6 is able to bind to p75NTR (juxtamembrane region, residues 113-128), IRAK1 (N-terminal residues 1-198 and C-terminal residues 523-618), and MYD88. It might be recruited through the MYD88:IRAK1 complex.
Equation: NGF ligand:p75NTR:p-IRAK1:MYD88 [plasma membrane] + TRAF6 [cytosol] → NGF ligand:p75NTR:Phospho-IRAK1:MYD88:TRAF6 [plasma membrane]
Where:
  NGF ligand:p75NTR:Phospho-IRAK1:MYD88:TRAF6 = complex of NGF ligand:p75NTR:p-IRAK1:MYD88, TRAF6
PMID: 9915784
Followed by: step 4

4. MYD88 dissociates
After recruiting IRAK, MYD88 leaves the receptor complex. The amount of MYD88 that associates with p75 peaks at 1 min of NGF treatment and declines thereafter.
Equation: NGF ligand:p75NTR:Phospho-IRAK1:MYD88:TRAF6 [plasma membrane] → NGF ligand:p75NTR:Phospho-IRAK1:TRAF6 [plasma membrane] + 2xMYD88 [cytosol]
Where:
  NGF ligand:p75NTR:Phospho-IRAK1:TRAF6 = complex of mature NGF homodimer:p75NTR, p-S,T-IRAK1, TRAF6
PMID: 9575168
Followed by: step 5

5. p62 is recruited and forms a complex with TRAF6
NGF binding to p75NTR induces recruitment of the atypical PKC interacting protein, p62, necessary for coupling IKKbeta with p75NTR. The kinase activity of IRAK1 is necessary for p62 (sequestosome-1) recruitment. IRAK1 interaction with TRAF6 precedes (1 min) its interaction with p62 (5 min). p62 has two protein interaction domains, named UBA and PB1. The UBA domain binds non-covalently to polyubiquitin chains. The PB1 domain has structural homology with the UbL (ubiquitin like) domain, and is able to interact with the 26S proteasome subunit Rpt1. Other protein interaction domains also exist within p62, suggesting that it may have a role in the formation of multimeric signalling complexes.p62 forms a complex with TRAF6, which involves the two domains PB1 at the p62 C-terminal end, and UBA, at the N-terminus.
Equation: NGF ligand:p75NTR:Phospho-IRAK1:TRAF6 [plasma membrane] + SQSTM1 [cytosol] → NGF ligand:p75NTR:Phospho-IRAK1:TRAF6:p62 [plasma membrane]
Where:
  NGF ligand:p75NTR:Phospho-IRAK1:TRAF6:p62 = complex of NGF ligand:p75NTR:Phospho-IRAK1:TRAF6, SQSTM1
PMID: 10747026, 11244088
Followed by: step 6, step 8

6. TRAF6 is auto-ubiquitinated
The activity of TRAF6 is regulated by autoubiquitination. This process, in turn, is regulated by p62. Cells devoid of p62 exhibit low basal TRAF6 polyubiquitination. When p62 is expressed, auto-ubiquitination of TRAF6 is enhanced. The details curated in this event represent the ubiquitination of TRAF6, even as ubiquitin is shown as 1 stoichiometrically.
Equation: NGF ligand:p75NTR:Phospho-IRAK1:TRAF6:p62 [plasma membrane] + ubiquitin [cytosol] → NGF ligand:p75NTR:Phospho-IRAK1:polyubiquitinated TRAF6:p62 [plasma membrane]
Where:
  ubiquitin = any of RPS27A(1-76), UBA52(1-76), UBB(1-76), UBB(77-152), UBB(153-228), UBC(1-76), UBC(77-152), UBC(153-228), UBC(229-304), UBC(305-380), UBC(381-456), UBC(457-532), UBC(533-608), UBC(609-684)
  NGF ligand:p75NTR:Phospho-IRAK1:polyubiquitinated TRAF6:p62 = complex of mature NGF homodimer:p75NTR, K63polyUb-TRAF6, SQSTM1, p-S,T-IRAK1-1
  K63polyUb-TRAF6: with ubiquitinylated lysine at 124
  p-S,T-IRAK1-1: with O-phospho-L-serine, O-phospho-L-threonine
PMID: 15465037

7. p62 recruits an atypical PKC
The atypical protein kinase C-iota isoform (aPKC-i) is recruited to the p75NTR receptor complex by p62 and becomes active. p62 recruits aPKC both via TRAF6 and RIP2.
Equation: NGF ligand:p75NTR:Phospho-IRAK1:TRAF6:p62 [plasma membrane] + PRKCI [cytosol] → NGF ligand:p75NTR:Phospho-IRAK1:TRAF6:p62:aPKCi [plasma membrane]
Where:
  NGF ligand:p75NTR:Phospho-IRAK1:TRAF6:p62:aPKCi = complex of NGF ligand:p75NTR:Phospho-IRAK1:TRAF6:p62, PRKCI
PMID: 11244088

8. IKK-beta is recruited
NGF stimulation results in recruitment of IKK-beta (Inhibitor of nuclear factor kappa-B kinase subunit beta) to the p75NTR receptor complex. IKK-beta recruitment involves p62 (Wooten et al. 2001, Cao et al. 1996a, et al. 1996b ).
Equation: NGF ligand:p75NTR:Phospho-IRAK1:TRAF6:p62 [plasma membrane] + 2xIKBKB [cytosol] → NGF ligand:p75NTR:Phospho-IRAK1:TRAF6:p62:IKK-beta [plasma membrane]
Where:
  2xIKBKB = complex of 2 IKBKB
  NGF ligand:p75NTR:Phospho-IRAK1:TRAF6:p62:IKK-beta = complex of 2xIKBKB, NGF ligand:p75NTR:Phospho-IRAK1:TRAF6:p62
PMID: 8837778, 8599092, 11244088
Leads on, in another pathway, to: IKKbeta is activated (in NF-kB is activated and signals survival)

9. p75NTR interacts with RIP2
The RIP2 (receptor-interacting protein-2) kinase is a mediator of NGF-dependent NF-kB activity. It contains a serine/threonine kinase domain and a caspase recruitment domain (CARD) at the C terminus. It binds to the death domain of p75NTR via its CARD domain in an NGF-dependent manner. RIP2 may also bind TRAF proteins, suggesting the existence of complexes of TRAF and RIP2 proteins with the p75 receptor. RIP2 is also able to interact with p62. It is highly expressed in Schwann cells.
Equation: RIPK2 [cytosol] + mature NGF homodimer:p75NTR [plasma membrane] → NGF:p75NTR:RIP2 [plasma membrane]
Where:
  NGF:p75NTR:RIP2 = complex of RIPK2, mature NGF homodimer:p75NTR
PMID: 11487608
Follows, from another pathway: NGF homodimer binds to p75NTR (in NFG and proNGF binds to p75NTR)

Genes (13): IKBKB, IRAK1, MYD88, NGF, NGFR, PRKCI, RIPK2, RPS27A, SQSTM1, TRAF6, UBA52, UBB, UBC